Organism: Escherichia coli O6:K15:H31 (strain 536 / UPEC)

Sub-pathway: L-seryl-tRNA(Sec) from L-serine and tRNA(Sec)
Step 1 of 1: Serine--tRNA ligase, gene serS (ECP_0907), UniProt Q0TJF7, EC 6.1.1.11
  tRNA(Ser) + L-serine + ATP = L-seryl-tRNA(Ser) + AMP + diphosphate + H(+) [RHEA:12292]
  tRNA(Sec) + L-serine + ATP = L-seryl-tRNA(Sec) + AMP + diphosphate + H(+) [RHEA:42580]
  Location: Cytoplasm
  Evidence for the pathway: by sequence model

Sub-pathway: selenocysteinyl-tRNA(Sec) from L-seryl-tRNA(Sec) (bacterial route)
Step 1 of 1: L-seryl-tRNA(Sec) selenium transferase, gene selA (ECP_3693), UniProt Q0TBL4, EC 2.9.1.1
  L-seryl-tRNA(Sec) + selenophosphate + H(+) = L-selenocysteinyl-tRNA(Sec) + phosphate [RHEA:22728]
  Cofactors: pyridoxal 5'-phosphate
  Location: Cytoplasm
  Evidence for the pathway: by sequence model

Pathway: selenocysteinyl-tRNA(Sec) biosynthesis (aminoacyl-trna biosynthesis) in Escherichia coli O6:K15:H31 (strain 536 / UPEC).
